Arsenic Trioxide (part 10 of 26)
Homo sapiens, Comparative Toxicogenomics Database, MeSH D000077237

- [Arsenic Trioxide co-treated with apatinib] results in decreased expression of KDR protein (PMID 39223679)
- KEAP1 gene mutant form affects the susceptibility to Arsenic Trioxide (PMID 30815697)
- KEAP1 mRNA inhibits the reaction [Ethionamide results in increased susceptibility to Arsenic Trioxide] (PMID 26708503)
- KEAP1 mRNA results in increased susceptibility to Arsenic Trioxide (PMID 26708503)
- KEAP1 protein inhibits the reaction [Arsenic Trioxide results in increased expression of PPARG mRNA] (PMID 22684020)
- KEAP1 protein inhibits the reaction [Arsenic Trioxide results in increased expression of PPARG protein] (PMID 22684020)
- KEAP1 protein promotes the reaction [Rosiglitazone results in increased susceptibility to Arsenic Trioxide] (PMID 22684020)
- KEAP1 protein promotes the reaction [Troglitazone results in increased susceptibility to Arsenic Trioxide] (PMID 22684020)
- KEAP1 protein results in decreased susceptibility to Arsenic Trioxide (PMID 22684020)
- NFE2L2 protein promotes the reaction [Arsenic Trioxide results in increased expression of KEAP1 protein] (PMID 22684020)
- [Tretinoin co-treated with Arsenic Trioxide] results in increased expression of KEAP1 mRNA (PMID 15894607)
- Arsenic Trioxide inhibits the reaction [4-aminophenylarsenoxide binds to KHK protein] (PMID 26598702)
- KITLG protein results in decreased susceptibility to Arsenic Trioxide (PMID 16360329)
- [Arsenic Trioxide co-treated with Tretinoin] results in decreased expression of KLF4 protein (PMID 30093655)
- Arsenic Trioxide promotes the reaction [MSI1 protein results in increased expression of KLF4 protein] (PMID 29486283)
- KLF4 protein results in decreased susceptibility to Arsenic Trioxide (PMID 20707922)
- MSI1 protein affects the reaction [Arsenic Trioxide results in increased expression of KLF4 protein] (PMID 29486283)
- KLF5 protein results in decreased susceptibility to Arsenic Trioxide (PMID 20707922)
- allicin inhibits the reaction [Arsenic Trioxide results in decreased expression of KLF9 protein] (PMID 27561292)
- [Tretinoin co-treated with Arsenic Trioxide] results in increased expression of KLF9 mRNA (PMID 15894607)
- Arsenic Trioxide inhibits the reaction [4-aminophenylarsenoxide binds to KLHL14 protein] (PMID 26598702)
- Arsenic Trioxide inhibits the reaction [4-aminophenylarsenoxide binds to KLHL32 protein] (PMID 26598702)
- [Curcumin co-treated with Arsenic Trioxide] results in decreased expression of KLK2 mRNA (PMID 35487055)
- Arsenic Trioxide inhibits the reaction [Metribolone promotes the reaction [NCOA2 protein binds to KLK3 promoter]] (PMID 19131511)
- KLRK1 protein results in increased susceptibility to Arsenic Trioxide (PMID 18463537)
- [Arsenic Trioxide co-treated with Bortezomib] results in decreased expression of KMT2A mRNA (PMID 25913414)
- KRT18 protein results in decreased susceptibility to Arsenic Trioxide (PMID 20707922)
- KRT18P44 protein results in decreased susceptibility to Arsenic Trioxide (PMID 20707922)
- KRT18P50 protein results in decreased susceptibility to Arsenic Trioxide (PMID 20707922)
- KRT19 protein results in decreased susceptibility to Arsenic Trioxide (PMID 20707922)
- KRT8 protein results in decreased susceptibility to Arsenic Trioxide (PMID 20707922)
- KRT8P12 protein results in decreased susceptibility to Arsenic Trioxide (PMID 20707922)
- Arsenic Trioxide inhibits the reaction [4-aminophenylarsenoxide binds to KRTAP19-1 protein] (PMID 26598702)
- LAMC2 protein results in decreased susceptibility to Arsenic Trioxide (PMID 20707922)
- Acetylcysteine inhibits the reaction [Arsenic Trioxide results in increased expression of LAMP1 mRNA] (PMID 29307831)
- TFEB protein affects the reaction [Arsenic Trioxide results in increased expression of LAMP1 mRNA] (PMID 29307831)
- TFEB protein affects the reaction [Arsenic Trioxide results in increased expression of LAMP1 protein] (PMID 29307831)
- [Tretinoin co-treated with Arsenic Trioxide] results in increased expression of LAPTM5 mRNA (PMID 15894607)
- Arsenic Trioxide inhibits the reaction [4-aminophenylarsenoxide binds to LASP1 protein] (PMID 26598702)
- LAT2 protein results in decreased susceptibility to Arsenic Trioxide (PMID 23001822)
- Arsenic Trioxide promotes the reaction [Ascorbic Acid results in decreased expression of LDHA mRNA] (PMID 38160894)
- Arsenic Trioxide promotes the reaction [Ascorbic Acid results in decreased expression of LDHA protein] (PMID 38160894)
- [Ascorbic Acid co-treated with Arsenic Trioxide] results in decreased expression of LDHA protein (PMID 38160894)
- Ascorbic Acid promotes the reaction [Arsenic Trioxide results in decreased expression of LDHA mRNA] (PMID 38160894)
- Ascorbic Acid promotes the reaction [Arsenic Trioxide results in decreased expression of LDHA protein] (PMID 38160894)
- Arsenic Trioxide results in decreased expression of and results in decreased secretion of LEP protein (PMID 32929351)
- Fenofibrate inhibits the reaction [Arsenic Trioxide results in decreased expression of and results in decreased secretion of LEP protein] (PMID 32929351)
- [Tretinoin co-treated with Arsenic Trioxide] results in increased expression of LGALS3BP mRNA (PMID 15894607)
- [Tretinoin co-treated with Arsenic Trioxide] results in increased expression of LGALS9 mRNA (PMID 15894607)
- Arsenic Trioxide inhibits the reaction [4-aminophenylarsenoxide binds to LGALSL protein] (PMID 26598702)
- Arsenic Trioxide inhibits the reaction [4-aminophenylarsenoxide binds to LIMD1 protein] (PMID 26598702)
- LIMD2 protein results in increased susceptibility to Arsenic Trioxide (PMID 20707922)
- [Tretinoin co-treated with Arsenic Trioxide] results in increased expression of LINC00652 mRNA (PMID 15894607)
- Acetylcysteine inhibits the reaction [Arsenic Trioxide results in increased expression of LINC-ROR mRNA] (PMID 32017938)
- LINC-ROR results in decreased susceptibility to Arsenic Trioxide (PMID 32017938)
- Arsenic Trioxide inhibits the reaction [4-aminophenylarsenoxide binds to LITAF protein] (PMID 26598702)
- [Arsenic Trioxide co-treated with apatinib] results in decreased expression of LLGL2 mRNA (PMID 39223679)
- LLGL2 protein results in decreased susceptibility to Arsenic Trioxide (PMID 20707922)
- LPAR2 protein results in decreased susceptibility to Arsenic Trioxide (PMID 20707922)
- Arsenic Trioxide inhibits the reaction [4-aminophenylarsenoxide binds to LPAR4 protein] (PMID 26598702)
- [Tretinoin co-treated with Arsenic Trioxide] results in increased expression of LPCAT1 mRNA (PMID 15894607)
- [Tretinoin co-treated with Arsenic Trioxide] results in increased expression of LRPAP1 mRNA (PMID 15894607)
- Arsenic Trioxide inhibits the reaction [4-aminophenylarsenoxide binds to LRRK1 protein] (PMID 26598702)
- Arsenic Trioxide inhibits the reaction [4-aminophenylarsenoxide binds to LSM12 protein] (PMID 26598702)
- [Arsenic Trioxide co-treated with Tretinoin] results in increased expression of LSP1 mRNA (PMID 38179723)
- [Tretinoin co-treated with Arsenic Trioxide] results in increased expression of LSP1 mRNA (PMID 15894607)
- LSR protein results in decreased susceptibility to Arsenic Trioxide (PMID 20707922)
- [Arsenic Trioxide co-treated with Curcumin] results in increased expression of LTA protein (PMID 27430728)
- LTA4H protein results in decreased susceptibility to Arsenic Trioxide (PMID 20707922)
- [sanguinarine co-treated with Arsenic Trioxide] results in increased expression of LTB mRNA (PMID 24345465)
- Arsenic Trioxide inhibits the reaction [Tretinoin results in increased expression of LY6E protein] (PMID 11133770)
- [Tretinoin co-treated with Arsenic Trioxide] results in increased expression of LY6E mRNA (PMID 15894607)
- [Arsenic Trioxide co-treated with Bortezomib] results in increased expression of LY96 mRNA (PMID 25913414)
- Arsenic Trioxide inhibits the reaction [4-aminophenylarsenoxide binds to LYPLA2 protein] (PMID 26598702)
- LZTFL1 protein results in increased susceptibility to Arsenic Trioxide (PMID 20707922)
- fexofenadine inhibits the reaction [Arsenic Trioxide results in increased expression of MALAT1] (PMID 40041754)
- Resveratrol inhibits the reaction [Arsenic Trioxide results in increased expression of MALAT1] (PMID 40041754)
- tanshinone inhibits the reaction [Arsenic Trioxide results in increased expression of MALAT1] (PMID 40041754)
- MALL protein results in decreased susceptibility to Arsenic Trioxide (PMID 20707922)
- 3-methyladenine inhibits the reaction [Arsenic Trioxide results in increased cleavage of MAP1LC3B protein] (PMID 30677399)
- Acetylcysteine inhibits the reaction [Arsenic Trioxide results in increased expression of MAP1LC3B mRNA] (PMID 29307831)
- Arsenic Trioxide inhibits the reaction [TRIM44 protein results in increased lipidation of MAP1LC3B protein] (PMID 39152142)
- Arsenic Trioxide promotes the reaction [bafilomycin A results in increased expression of MAP1LC3B protein modified form] (PMID 28978663)
- Arsenic Trioxide results in increased metabolism of and affects the localization of MAP1LC3B protein (PMID 29743969)
- Chloroquine promotes the reaction [Arsenic Trioxide results in increased expression of MAP1LC3B protein] (PMID 30237538, 30338810)
- MK-886 inhibits the reaction [Arsenic Trioxide results in increased cleavage of MAP1LC3B protein] (PMID 30677399)
- Taurine inhibits the reaction [Arsenic Trioxide results in increased cleavage of MAP1LC3B protein] (PMID 30677399)
- Taurine inhibits the reaction [Arsenic Trioxide results in increased expression of MAP1LC3B protein] (PMID 30237538)
- TFEB protein affects the reaction [Arsenic Trioxide results in increased expression of MAP1LC3B mRNA] (PMID 29307831)
- TP73 protein affects the reaction [Arsenic Trioxide promotes the reaction [bafilomycin A results in increased expression of MAP1LC3B protein modified form]] (PMID 28978663)
- 2-(2-amino-3-methoxyphenyl)-4H-1-benzopyran-4-one inhibits the reaction [Arsenic Trioxide promotes the reaction [Tretinoin results in increased phosphorylation of and results in increased activity of MAP2K1 protein]] (PMID 20615082)
- Arsenic Trioxide promotes the reaction [Tretinoin results in increased phosphorylation of and results in increased activity of MAP2K1 protein] (PMID 20615082)
- Arsenic Trioxide results in increased phosphorylation of and results in increased activity of MAP2K1 protein (PMID 20615082)
- 2-(2-amino-3-methoxyphenyl)-4H-1-benzopyran-4-one inhibits the reaction [Arsenic Trioxide promotes the reaction [Tretinoin results in increased phosphorylation of and results in increased activity of MAP2K2 protein]] (PMID 20615082)
- 2-(2-amino-3-methoxyphenyl)-4H-1-benzopyran-4-one inhibits the reaction [Arsenic Trioxide results in increased phosphorylation of and results in increased activity of MAP2K2 protein] (PMID 20615082)
- Arsenic Trioxide inhibits the reaction [4-aminophenylarsenoxide binds to MAP2K2 protein] (PMID 26598702)
- Arsenic Trioxide promotes the reaction [Tretinoin results in increased phosphorylation of and results in increased activity of MAP2K2 protein] (PMID 20615082)
- Arsenic Trioxide results in increased phosphorylation of and results in increased activity of MAP2K2 protein (PMID 20615082)
- 2-(2-amino-3-methoxyphenyl)-4H-1-benzopyran-4-one inhibits the reaction [Arsenic Trioxide results in increased phosphorylation of and results in increased activity of MAP2K3 protein] (PMID 20615082)
- Arsenic Trioxide results in increased phosphorylation of and results in increased activity of MAP2K3 protein (PMID 16818652)
- MAP2K4 gene mutant form inhibits the reaction [Arsenic Trioxide results in increased activity of MAPK8 protein] (PMID 14701702)
- MAP2K4 protein results in increased susceptibility to Arsenic Trioxide (PMID 14701702)
- MAP2K4 results in increased susceptibility to Arsenic Trioxide (PMID 18633430)
- Arsenic Trioxide results in increased phosphorylation of and results in increased activity of MAP2K6 protein (PMID 16818652)
- 2-(2-amino-3-methoxyphenyl)-4H-1-benzopyran-4-one inhibits the reaction [[Arsenic Trioxide co-treated with Tetradecanoylphorbol Acetate] results in increased phosphorylation of and results in increased activity of MAPK1 protein] (PMID 14610070)
- 2-(2-amino-3-methoxyphenyl)-4H-1-benzopyran-4-one inhibits the reaction [Arsenic Trioxide results in increased phosphorylation of and results in increased activity of MAPK1 protein] (PMID 20615082)
- 2-(2-amino-3-methoxyphenyl)-4H-1-benzopyran-4-one inhibits the reaction [Arsenic Trioxide results in increased phosphorylation of MAPK1 protein] (PMID 16283431, 16328441)
- 4-((3-bromophenyl)amino)-6,7-dimethoxyquinazoline inhibits the reaction [Arsenic Trioxide results in increased phosphorylation of MAPK1 protein] (PMID 16283431)
- 4-amino-5-(4-methylphenyl)-7-(tert-butyl)pyrazolo(3,4-d)pyrimidine inhibits the reaction [Arsenic Trioxide results in increased phosphorylation of and results in increased activity of MAPK1 protein] (PMID 15961274)
- 4-amino-5-(4-methylphenyl)-7-(tert-butyl)pyrazolo(3,4-d)pyrimidine inhibits the reaction [Arsenic Trioxide results in increased phosphorylation of MAPK1 protein] (PMID 22532027)
- [acetyl-11-ketoboswellic acid co-treated with Arsenic Trioxide] results in decreased phosphorylation of MAPK1 protein (PMID 21078271)
- Acetylcysteine inhibits the reaction [Arsenic Trioxide results in increased phosphorylation of MAPK1 protein] (PMID 32305283, 32683294)
- [Arsenic Trioxide co-treated with 6,7-dimethoxy-3-phenylquinoxaline] results in decreased activity of MAPK1 protein (PMID 17050201)
- [Arsenic Trioxide co-treated with phytosphingosine] results in decreased phosphorylation of MAPK1 protein (PMID 17237268)
- [Arsenic Trioxide co-treated with Tetradecanoylphorbol Acetate] results in increased phosphorylation of and results in increased activity of MAPK1 protein (PMID 14610070)
- Arsenic Trioxide inhibits the reaction [Deoxyglucose results in increased phosphorylation of and results in increased activity of MAPK1 protein] (PMID 23041229)
- Arsenic Trioxide inhibits the reaction [Indomethacin results in decreased phosphorylation of MAPK1 protein] (PMID 24312908)
- Arsenic Trioxide inhibits the reaction [lonidamine results in increased phosphorylation of MAPK1 protein] (PMID 21889928)
- Arsenic Trioxide inhibits the reaction [Sirolimus results in increased phosphorylation of MAPK1 protein] (PMID 24392034, 25758096)
- Arsenic Trioxide inhibits the reaction [temsirolimus results in increased phosphorylation of MAPK1 protein] (PMID 24392034)
- Arsenic Trioxide inhibits the reaction [Tetradecanoylphorbol Acetate results in increased phosphorylation of MAPK1 protein] (PMID 23253724)
- Arsenic Trioxide inhibits the reaction [TNF protein results in increased phosphorylation of MAPK1 protein] (PMID 23253724)
- Arsenic Trioxide inhibits the reaction [Tunicamycin results in decreased phosphorylation of MAPK1 protein] (PMID 36509116)
- Arsenic Trioxide inhibits the reaction [VEGFA protein results in increased phosphorylation of MAPK1 protein] (PMID 15723287)
- Arsenic Trioxide promotes the reaction [Curcumin results in increased phosphorylation of and results in increased activity of MAPK1 protein] (PMID 20605902)
- Arsenic Trioxide promotes the reaction [Sulindac results in increased phosphorylation of MAPK1 protein] (PMID 18636201)
- Arsenic Trioxide promotes the reaction [Tretinoin results in increased phosphorylation of and results in increased activity of MAPK1 protein] (PMID 20615082)
- Arsenic Trioxide results in increased phosphorylation of and results in increased activity of MAPK1 protein (PMID 15961274, 16328441, 16445569)
- bisindolylmaleimide I inhibits the reaction [[Arsenic Trioxide co-treated with Tetradecanoylphorbol Acetate] results in increased phosphorylation of and results in increased activity of MAPK1 protein] (PMID 14610070)
- Indomethacin inhibits the reaction [Arsenic Trioxide results in decreased phosphorylation of MAPK1 protein] (PMID 24312908)
- KIRA6 inhibits the reaction [Arsenic Trioxide results in increased phosphorylation of MAPK1 protein] (PMID 34560123)
- MAPK8 mutant form inhibits the reaction [Arsenic Trioxide results in increased phosphorylation of MAPK1 protein] (PMID 20799280)
- MT2A protein inhibits the reaction [Arsenic Trioxide results in increased expression of MAPK1 protein modified form] (PMID 23664956)
- [Quercetin co-treated with Arsenic Trioxide] results in increased phosphorylation of and results in increased activity of MAPK1 protein (PMID 18359480)
- setanaxib inhibits the reaction [Arsenic Trioxide results in increased phosphorylation of MAPK1 protein] (PMID 32305283)
- Sorafenib inhibits the reaction [Arsenic Trioxide results in increased activity of MAPK1 protein] (PMID 22963400)
- [Sulindac co-treated with Arsenic Trioxide] results in increased phosphorylation of MAPK1 protein (PMID 18281123)
- Sulindac promotes the reaction [Arsenic Trioxide results in increased phosphorylation of MAPK1 protein] (PMID 18636201)
- temsirolimus inhibits the reaction [Arsenic Trioxide results in increased phosphorylation of MAPK1 protein] (PMID 24392034)
- U 0126 inhibits the reaction [[Arsenic Trioxide co-treated with Tetradecanoylphorbol Acetate] results in increased phosphorylation of and results in increased activity of MAPK1 protein] (PMID 14610070)
- U 0126 inhibits the reaction [Arsenic Trioxide results in increased phosphorylation of and results in increased activity of MAPK1 protein] (PMID 18299328)
- U 0126 inhibits the reaction [Arsenic Trioxide results in increased phosphorylation of MAPK1 protein] (PMID 19088370, 21649584, 25791921)
- U 0126 promotes the reaction [Arsenic Trioxide results in increased phosphorylation of MAPK1 protein] (PMID 21594580)
- Arsenic Trioxide inhibits the reaction [4-aminophenylarsenoxide binds to MAPK11 protein] (PMID 26598702)
- MAPK11 protein modified form inhibits the reaction [Arsenic Trioxide results in increased activity of MAPK11 protein] (PMID 12239215)
- MAPK11 protein modified form inhibits the reaction [Arsenic Trioxide results in increased activity of MAPKAPK2 protein] (PMID 12239215)
- 3,4-dihydro-5-(4-(1-piperidinyl)butoxy)-1(2H)-isoquinolinone inhibits the reaction [[Arsenic Trioxide co-treated with phytosphingosine] results in increased phosphorylation of MAPK14 protein] (PMID 17237268)
- Acetylcysteine inhibits the reaction [[Arsenic Trioxide co-treated with phytosphingosine] results in increased phosphorylation of MAPK14 protein] (PMID 17237268)
- Acetylcysteine inhibits the reaction [Emodin promotes the reaction [Arsenic Trioxide results in increased phosphorylation of and results in increased activity of MAPK14 protein]] (PMID 14729614)
- [Arsenic Trioxide co-treated with phytosphingosine] results in increased phosphorylation of MAPK14 protein (PMID 17237268)
- Arsenic Trioxide results in increased phosphorylation of and results in increased activity of MAPK14 protein (PMID 12239215, 14610070, 14729614)
- Emodin promotes the reaction [Arsenic Trioxide results in increased phosphorylation of and results in increased activity of MAPK14 protein] (PMID 14729614)
- MAPK14 protein promotes the reaction [Arsenic Trioxide results in increased phosphorylation of and results in increased activity of MKNK1 protein] (PMID 18299328)
- MAPK14 protein promotes the reaction [Arsenic Trioxide results in increased phosphorylation of and results in increased activity of MKNK2 protein] (PMID 18299328)
- MAPK14 results in decreased susceptibility to Arsenic Trioxide (PMID 16818652)
- PPM1D mutant form promotes the reaction [Arsenic Trioxide results in increased phosphorylation of and results in increased activity of MAPK14 protein] (PMID 18482988)
- SB 203580 inhibits the reaction [Tetradecanoylphorbol Acetate promotes the reaction [Arsenic Trioxide results in increased phosphorylation of and results in increased activity of MAPK14 protein]] (PMID 14610070)
- Tetradecanoylphorbol Acetate promotes the reaction [Arsenic Trioxide results in increased phosphorylation of and results in increased activity of MAPK14 protein] (PMID 14610070)
- 2-(2-amino-3-methoxyphenyl)-4H-1-benzopyran-4-one inhibits the reaction [[Arsenic Trioxide co-treated with Tetradecanoylphorbol Acetate] results in increased phosphorylation of and results in increased activity of MAPK3 protein] (PMID 14610070)
- 2-(2-amino-3-methoxyphenyl)-4H-1-benzopyran-4-one inhibits the reaction [Arsenic Trioxide results in increased phosphorylation of and results in increased activity of MAPK3 protein] (PMID 20615082)
- 2-(2-amino-3-methoxyphenyl)-4H-1-benzopyran-4-one inhibits the reaction [Arsenic Trioxide results in increased phosphorylation of MAPK3 protein] (PMID 16283431, 16328441)
- 4-((3-bromophenyl)amino)-6,7-dimethoxyquinazoline inhibits the reaction [Arsenic Trioxide results in increased phosphorylation of MAPK3 protein] (PMID 16283431)
- 4-amino-5-(4-methylphenyl)-7-(tert-butyl)pyrazolo(3,4-d)pyrimidine inhibits the reaction [Arsenic Trioxide results in increased phosphorylation of and results in increased activity of MAPK3 protein] (PMID 15961274)
- 4-amino-5-(4-methylphenyl)-7-(tert-butyl)pyrazolo(3,4-d)pyrimidine inhibits the reaction [Arsenic Trioxide results in increased phosphorylation of MAPK3 protein] (PMID 22532027)
- [acetyl-11-ketoboswellic acid co-treated with Arsenic Trioxide] results in decreased phosphorylation of MAPK3 protein (PMID 21078271)
- Acetylcysteine inhibits the reaction [Arsenic Trioxide results in increased phosphorylation of MAPK3 protein] (PMID 32305283, 32683294)
- [Arsenic Trioxide co-treated with 6,7-dimethoxy-3-phenylquinoxaline] results in decreased activity of MAPK3 protein (PMID 17050201)
- [Arsenic Trioxide co-treated with phytosphingosine] results in decreased phosphorylation of MAPK3 protein (PMID 17237268)
- [Arsenic Trioxide co-treated with Tetradecanoylphorbol Acetate] results in increased phosphorylation of and results in increased activity of MAPK3 protein (PMID 14610070)
- Arsenic Trioxide inhibits the reaction [Deoxyglucose results in increased phosphorylation of and results in increased activity of MAPK3 protein] (PMID 23041229)
- Arsenic Trioxide inhibits the reaction [Indomethacin results in decreased phosphorylation of MAPK3 protein] (PMID 24312908)
- Arsenic Trioxide inhibits the reaction [lonidamine results in increased phosphorylation of MAPK3 protein] (PMID 21889928)
- Arsenic Trioxide inhibits the reaction [Sirolimus results in increased phosphorylation of MAPK3 protein] (PMID 24392034, 25758096)
- Arsenic Trioxide inhibits the reaction [temsirolimus results in increased phosphorylation of MAPK3 protein] (PMID 24392034)
- Arsenic Trioxide inhibits the reaction [Tetradecanoylphorbol Acetate results in increased phosphorylation of MAPK3 protein] (PMID 23253724)
- Arsenic Trioxide inhibits the reaction [TNF protein results in increased phosphorylation of MAPK3 protein] (PMID 23253724)
- Arsenic Trioxide inhibits the reaction [Tunicamycin results in decreased phosphorylation of MAPK3 protein] (PMID 36509116)
- Arsenic Trioxide inhibits the reaction [VEGFA protein results in increased phosphorylation of MAPK3 protein] (PMID 15723287)
- Arsenic Trioxide promotes the reaction [Curcumin results in increased phosphorylation of and results in increased activity of MAPK3 protein] (PMID 20605902)
- Arsenic Trioxide promotes the reaction [Sulindac results in increased phosphorylation of MAPK3 protein] (PMID 18636201)
- Arsenic Trioxide promotes the reaction [Tretinoin results in increased phosphorylation of and results in increased activity of MAPK3 protein] (PMID 20615082)
- Arsenic Trioxide results in increased phosphorylation of and results in increased activity of MAPK3 protein (PMID 15961274, 16328441, 16445569)
- bisindolylmaleimide I inhibits the reaction [[Arsenic Trioxide co-treated with Tetradecanoylphorbol Acetate] results in increased phosphorylation of and results in increased activity of MAPK3 protein] (PMID 14610070)
- Indomethacin inhibits the reaction [Arsenic Trioxide results in decreased phosphorylation of MAPK3 protein] (PMID 24312908)
- KIRA6 inhibits the reaction [Arsenic Trioxide results in increased phosphorylation of MAPK3 protein] (PMID 34560123)
- MAPK8 mutant form inhibits the reaction [Arsenic Trioxide results in increased phosphorylation of MAPK3 protein] (PMID 20799280)
- MT2A protein inhibits the reaction [Arsenic Trioxide results in increased expression of MAPK3 protein modified form] (PMID 23664956)
- [Quercetin co-treated with Arsenic Trioxide] results in increased phosphorylation of and results in increased activity of MAPK3 protein (PMID 18359480)
- setanaxib inhibits the reaction [Arsenic Trioxide results in increased phosphorylation of MAPK3 protein] (PMID 32305283)
- Sorafenib inhibits the reaction [Arsenic Trioxide results in increased activity of MAPK3 protein] (PMID 22963400)
- [Sulindac co-treated with Arsenic Trioxide] results in increased phosphorylation of MAPK3 protein (PMID 18281123)
- Sulindac promotes the reaction [Arsenic Trioxide results in increased phosphorylation of MAPK3 protein] (PMID 18636201)
- temsirolimus inhibits the reaction [Arsenic Trioxide results in increased phosphorylation of MAPK3 protein] (PMID 24392034)
- U 0126 inhibits the reaction [[Arsenic Trioxide co-treated with Tetradecanoylphorbol Acetate] results in increased phosphorylation of and results in increased activity of MAPK3 protein] (PMID 14610070)
- U 0126 inhibits the reaction [Arsenic Trioxide results in increased phosphorylation of and results in increased activity of MAPK3 protein] (PMID 18299328)
- U 0126 inhibits the reaction [Arsenic Trioxide results in increased phosphorylation of MAPK3 protein] (PMID 19088370, 21649584, 25791921)
- U 0126 promotes the reaction [Arsenic Trioxide results in increased phosphorylation of MAPK3 protein] (PMID 21594580)
- Acetylcysteine inhibits the reaction [Arsenic Trioxide results in increased phosphorylation of MAPK8 protein] (PMID 18412143)
- Arsenic Trioxide promotes the reaction [puerarin results in increased expression of MAPK8 protein] (PMID 20416161)
- Arsenic Trioxide results in increased phosphorylation of and results in increased activity of MAPK8 protein (PMID 14610070, 15961274, 18822310)
- Buthionine Sulfoximine promotes the reaction [Arsenic Trioxide results in increased activity of MAPK8 protein] (PMID 14701702)
- Dicumarol inhibits the reaction [Arsenic Trioxide results in increased activity of MAPK8 protein] (PMID 14701702)
- indole-5-carboxamide promotes the reaction [Arsenic Trioxide results in increased phosphorylation of and results in increased activity of MAPK8 protein] (PMID 16818652)
- KIRA6 inhibits the reaction [Arsenic Trioxide results in increased phosphorylation of MAPK8 protein] (PMID 34560123)
- MAPK8 mutant form inhibits the reaction [Arsenic Trioxide results in increased phosphorylation of MAPK9 protein] (PMID 20799280)
- MAPK8 protein affects the reaction [Arsenic Trioxide results in increased expression of PTEN protein] (PMID 20534739)
- MAPK8 protein affects the susceptibility to Arsenic Trioxide (PMID 16818652)
- MAPK8 results in increased susceptibility to Arsenic Trioxide (PMID 20799280)
- MAPK9 mutant form inhibits the reaction [Arsenic Trioxide results in increased phosphorylation of MAPK8 protein] (PMID 20799280)
- pyrazolanthrone inhibits the reaction [Arsenic Trioxide results in increased phosphorylation of MAPK8 protein] (PMID 18412143, 20534739, 31734849)
- pyrazolanthrone inhibits the reaction [Tetradecanoylphorbol Acetate promotes the reaction [Arsenic Trioxide results in increased phosphorylation of and results in increased activity of MAPK8 protein]] (PMID 14610070)
- SB 203580 promotes the reaction [Arsenic Trioxide results in increased phosphorylation of and results in increased activity of MAPK8 protein] (PMID 16818652)
- SCIO-469 promotes the reaction [Arsenic Trioxide results in increased phosphorylation of and results in increased activity of MAPK8 protein] (PMID 16818652)
- selonsertib inhibits the reaction [Arsenic Trioxide results in increased phosphorylation of MAPK8 protein] (PMID 34560123)
- Tetradecanoylphorbol Acetate promotes the reaction [Arsenic Trioxide results in increased phosphorylation of and results in increased activity of MAPK8 protein] (PMID 14610070)
- Acetylcysteine inhibits the reaction [Arsenic Trioxide results in increased phosphorylation of MAPK9 protein] (PMID 18412143)
- Arsenic Trioxide results in increased phosphorylation of and results in increased activity of MAPK9 protein (PMID 20799280)
- [Bortezomib co-treated with Arsenic Trioxide] affects the expression of MAPK9 protein (PMID 18718063)
- indole-5-carboxamide promotes the reaction [Arsenic Trioxide results in increased phosphorylation of and results in increased activity of MAPK9 protein] (PMID 16818652)
- MAPK9 results in increased susceptibility to Arsenic Trioxide (PMID 20799280)
- pyrazolanthrone inhibits the reaction [Arsenic Trioxide results in increased phosphorylation of MAPK9 protein] (PMID 18412143)
- SB 203580 promotes the reaction [Arsenic Trioxide results in increased phosphorylation of and results in increased activity of MAPK9 protein] (PMID 16818652)
- SCIO-469 promotes the reaction [Arsenic Trioxide results in increased phosphorylation of and results in increased activity of MAPK9 protein] (PMID 16818652)
- SB 203580 inhibits the reaction [Arsenic Trioxide results in increased activity of MAPKAPK2 protein] (PMID 12239215)
